Association of the characteristics of the blood metabolome and gut microbiome with the outcome of methotrexate therapy in psoriasis
Association of the characteristics of the blood metabolome and gut microbiome with the outcome of methotrexate therapy in psoriasis. Qinwei Qiu, et al. Front Immunol. 2022;13:937539. PMC9491226, F1

Schematic diagram of the study design. Fifteen patients with psoriasis underwent 16 weeks of MTX therapy and then their clinical improvement was assessed. Eight subjects were assigned to the good response group [at least 75% improvement in PASI (PASI ≥ 75)], while six subjects were assigned to the poor response group [less than 50% improvement (PASI < 50)]. Only one was categorized between these two groups. Fecal samples and blood samples of all 15 patients were collected before and after the treatment. The fecal samples were further investigated by metagenomic sequencing, and the biological information, such as community composition, KO genes, and pathway profiles, was extracted. Metabolites in blood samples were analyzed using an untargeted LC-MS/MS approach. Both omics data were used to screen for the signature associated with differential efficacy. Paired-sample comparison between the pre- and post-treatment was also performed. Further integration of the two omics data occurred on three levels: (i) assessment of the structural similarity between metabolome and microbiota profile (by Procrustes analysis); (ii) correlation analysis between the signatures mentioned above (Spearman rank correlations); and (iii) correlation analysis between microbial function modules and blood metabolite clusters ().
